Relations of Homo sapiens STK31 in HumanCyc, through Pathway Commons
These relations were computed from reaction records, so a cited paper may support only one of the underlying steps.

STK31 catalyses a step that follows the step catalysed by OGA [PMID 11788610].